ZDB-PUB-190219-8 sas10 and mpp10
Organism: Danio rerio
Type: Gene Ontology causal activity model

Activities in causal order:
1. protein binding, enabled by utp3 [physical interaction: PMID 30773582]
   input: mphosph10 [PMID 30773582]
   directly negatively regulates (-) step 2 (capn3b peptidase activity) [physical interaction: PMID 30773582]
2. peptidase activity, enabled by capn3b [direct assay: PMID 30773582]
   input: mphosph10 [PMID 30773582]
   part of: protein catabolic process [PMID 30773582]
3. protein binding, enabled by utp3 [physical interaction: PMID 30773582]
   input: mphosph10 [PMID 30773582]
   is causally upstream of or within, positive effect (+) step 4 (protein-containing complex localization) [direct assay: PMID 30773582]
4. protein-containing complex localization
   ends in: nucleolus [PMID 30773582]
   input: Mpp10 complex (made of imp3, mphosph10) [PMID 30773582]
5. protein binding, enabled by utp3 [physical interaction: PMID 30773582]
   input: mphosph10 [PMID 30773582]
   is causally upstream of or within, positive effect (+) step 6 (protein-containing complex localization) [direct assay: PMID 30773582]
6. protein-containing complex localization
   ends in: nucleolus [PMID 30773582]
   input: Mpp10 complex (made of imp4, mphosph10) [PMID 30773582]
7. activity of utp3 [mutant phenotype: PMID 30773582]
   is causally upstream of or within, positive effect (+) digestive system development [mutant phenotype: PMID 30773582]
8. activity of mphosph10 [mutant phenotype: PMID 30773582]
   is causally upstream of or within digestive system development [mutant phenotype: PMID 30773582]
9. protein binding, enabled by mphosph10 [physical interaction: PMID 30773582]
   input: imp3 [PMID 30773582]
10. protein binding, enabled by mphosph10 [physical interaction: PMID 30773582]
   input: imp4 [PMID 30773582]

Gene products: capn3b, imp3, imp4, mphosph10, utp3